vanchrobactin biosynthesis

8 reactions in ModelSEED biochemistry, ordered through shared intermediates.

1. ENTF-RXN.c (rxn00418): ATP + L-Serine + H+ <=> PPi + (L-Seryl)adenylate. EC 2.7.7.-
2. unnamed reaction (rxn42453): (L-Seryl)adenylate + ACP <=> AMP + H+ + Seryl-Seryl-Carrier-Proteins
3. unnamed reaction (rxn44205): H2O + DHB-Arginyl-Arginyl-Carrier-Proteins + Seryl-Seryl-Carrier-Proteins <=> 2 H+ + 2 ACP + N-[N'-(2,3-dihydroxybenzoyl)arginyl]serine
4. ATP:2,3-dihydroxybenzoate adenylyltransferase (rxn01093): ATP + H+ + 2,3-Dihydroxybenzoate <=> PPi + (2,3-Dihydroxybenzoyl)adenylate. EC 2.7.7.58
5. unnamed reaction (rxn45500): (2,3-Dihydroxybenzoyl)adenylate + ACP <=> AMP + 2 H+ + 2,3-dihydroxybenzoate-VibB
6. unnamed reaction (rxn46540): 2,3-dihydroxybenzoate-VibB + L-arginyl-arginyl-carrier-proteins <=> ACP + DHB-Arginyl-Arginyl-Carrier-Proteins
7. unnamed reaction (rxn48081): ATP + L-Arginine + H+ => PPi + (L-arginyl)adenylate
8. unnamed reaction (rxn47203): ACP + (L-arginyl)adenylate <=> AMP + H+ + L-arginyl-arginyl-carrier-proteins

Classes: Siderophore Biosynthesis; Secondary Metabolite Biosynthesis